6 reactions in ModelSEED biochemistry, ordered through shared intermediates.

1. acetyl-CoA:propanoyl-CoA 2-C-acetyltransferase (rxn00676): Acetyl-CoA + Propionyl-CoA <=> CoA + 2-Methylacetoacetyl-CoA. EC 2.3.1.16, 2.3.1.9; dG'0 8.5 +/- 0.8 kcal/mol (eQuilibrator)
2. (2S,3S)-3-hydroxy-2-methylbutanoyl-CoA:NAD+ oxidoreductase (rxn02933): NAD + 2-methyl-3-hydroxy-butyryl-CoA <=> NADH + H+ + 2-Methylacetoacetyl-CoA. EC 1.1.1.178, 1.1.1.35; dG'0 6.4 +/- 0.3 kcal/mol (eQuilibrator)
3. L-Isoleucine:2-oxoglutarate aminotransferase (rxn01575): 2-Oxoglutarate + L-Isoleucine <=> L-Glutamate + 3MOP. EC 2.6.1.42
4. (S)-3-methyl-2-oxopentanoate:NAD+ 2-oxidoreductase (CoA-methylbutanoylating) (rxn02269): NAD + CoA + 3MOP <=> NADH + CO2 + 2-Methylbutyryl-CoA. EC 1.2.1.-, 1.2.1.25
5. 2-methyl branched chain acyl-CoA dehydrogenase (rxn17390): 2-Methylbutyryl-CoA + ETF-Oxidized <=> Tiglyl-CoA + ETF-Reduced. EC 1.3.8.-, 1.3.8.5
6. (2S,3S)-3-Hydroxy-2-methylbutanoyl-CoA hydro-liase (rxn02934): 2-methyl-3-hydroxy-butyryl-CoA <=> H2O + Tiglyl-CoA. EC 4.2.1.17; dG'0 -0.2 +/- 0.5 kcal/mol (eQuilibrator)

The MetaCyc pathway above is L-isoleucine degradation I.
Classes: L-isoleucine Degradation; Proteinogenic Amino Acid Degradation; Amino Acid Degradation; Degradation/Utilization/Assimilation